Methylerythritol Phosphate Pathways

ModelSEED biochemistry holds 16 reactions in this class.

Broader classes: Isopentenyl Diphosphate Biosynthesis; Hemiterpene Biosynthesis; Terpenoid Biosynthesis; Secondary Metabolite Biosynthesis

Pathways whose reactions all fall in this class (2):
- methylerythritol phosphate pathway I (15 reactions)
- methylerythritol phosphate pathway II (15 reactions)